Caption: Heatmap of structural gene expression in the anthocyanin synthesis pathway. Red represents rising, blue represents falling. According to the Duncan test, different letters indicate a significant difference (p < 0.05) among the treatments. The error bars represent the mean ± SE)
Paper: Screening and functional analysis of StMYB transcription factors in pigmented potato under low-temperature treatment. Bi-Cong Chen, et al. BMC Genomics. 2024;25(NA). PMC10946176, F5
Pathway figure: Heatmap of structural gene expression in the anthocyanin synthesis pathway
